7,8-dihydroneopterin triphosphate biosynthesis in Thermotoga neapolitana (strain ATCC 49049 / DSM 4359 / NBRC 107923 / NS-E)

Class: Cofactor biosynthesis

Sub-pathway: 7,8-dihydroneopterin triphosphate from GTP
Step 1 of 1: GTP cyclohydrolase FolE2, gene folE2 (CTN_0652), UniProt B9K795, EC 3.5.4.16
  GTP + H2O = 7,8-dihydroneopterin 3'-triphosphate + formate + H(+) [RHEA:17473]
  Function: Converts GTP to 7,8-dihydroneopterin triphosphate.
  Evidence for the pathway: by sequence model
